MNXR196397: N(beta)-epoxysuccinamoyl-DAP:L-valine ligase (ADP-forming)

Reaction: (2S)-3-(3-Carbamoyloxiranylcarbonylamino)-2-aminopropanoic acid + L-valine + ATP = N(beta)-Epoxysuccinamoyl-diaminopropionyl-valine + H(+) + ADP + phosphate
Mass and charge balanced.
Compounds:
- (2S)-3-(3-Carbamoyloxiranylcarbonylamino)-2-aminopropanoic acid (MNXM1368595; chebi:181411), C7H11N3O5, charge 0, SMILES NC(=O)C1OC1C(=O)NC[C@H](N)C(=O)O
- L-valine (MNXM199; chebi:57762), C5H11NO2, charge 0, SMILES CC(C)[C@H]([NH3+])C(=O)[O-]
- ATP (MNXM3; chebi:30616), C10H12N5O13P3, charge -4, SMILES NC1=NC=NC2=C1N=CN2[C@@H]1O[C@H](COP(=O)([O-])OP(=O)([O-])OP(=O)([O-])[O-])[C@@H](O)[C@H]1O
- N(beta)-Epoxysuccinamoyl-diaminopropionyl-valine (MNXM1368644; chebi:190274), C12H20N4O6, charge 0, SMILES CC(C)[C@H](NC(=O)[C@@H](N)CNC(=O)C1OC1C(N)=O)C(=O)O
- H(+) (MNXM1; mnx:PROTON), H, charge 1, SMILES [H+]
- ADP (MNXM40333; chebi:456216), C10H12N5O10P2, charge -3, SMILES NC1=NC=NC2=C1N=CN2[C@@H]1O[C@H](COP(=O)([O-])OP(=O)([O-])[O-])[C@@H](O)[C@H]1O
- phosphate (MNXM9; chebi:43474), HO4P, charge -2, SMILES [H]OP(=O)([O-])[O-]
EC numbers: 6.3.2.47 (dapdiamide synthase)

The same reaction in each source database:
- KEGG R10941 (N(beta)-epoxysuccinamoyl-DAP:L-valine ligase (ADP-forming)): ATP + N(beta)-Epoxysuccinamoyl-DAP + L-Valine <=> ADP + Orthophosphate + N(beta)-Epoxysuccinamoyl-DAP-Val
